Pathway figure: Lipoprotein Deprivation Reveals a Cholesterol-Dependent Therapeutic Vulnerability in Diffuse Glioma Metabolism
Paper: Lipoprotein Deprivation Reveals a Cholesterol-Dependent Therapeutic Vulnerability in Diffuse Glioma Metabolism. James Wood, et al. Cancers (Basel). 2022 Aug;14(16):3873. PMC9405833, F3

Caption: Lipoprotein starvation-induced perturbation of central metabolic pathways. Identified intermediates within glycolysis (A), TCA cycle and linked amino acid pathways (B), methionine cycle and transulphuration pathway (C), proline metabolism (D), choline pathway (E), and nucleotide metabolism (F) are depicted in black, with unidentified intermediates in red. (A–E) Heatmaps represent peak intensity fold changes between lipoprotein-replete and -deplete conditions in U373 (left box), KNS42 (middle box), and SF188 (right box) cells. Colour scales indicating the fold change range are specific to each panel. (F) Log2-fold peak intensity changes in nucleotide metabolism intermediates in U373 (red), KNS42 (blue), and SF188 (green) cells. Results are the mean of n = 6 independent replicates.
